MNXR146169: Phosphatidylserine (cho) exchange

Reaction: Phosphatidylserine [side 1] = Phosphatidylserine [side 2]
Mass and charge balanced. Transport between compartments.

The same reaction in each source database:
- BiGG EX_ps_cho_e (Phosphatidylserine (cho) exchange): Phosphatidylserine [model boundary] = Phosphatidylserine [extracellular]
- BiGG PS_CHOter (Phosphatidylserine scramblase): Phosphatidylserine [endoplasmic reticulum] = Phosphatidylserine [cytosol]
- BiGG PS_CHOtg (Phosphatidylserine scramblase): Phosphatidylserine [Golgi] = Phosphatidylserine [cytosol]
- BiGG PSt3_cho (Phosphatidylserine transport): Phosphatidylserine [cytosol] = Phosphatidylserine [extracellular]
